Automatic matches of the figure's words to Homo sapiens gene names (unchecked): IRS1, PI3, MTOR

Caption: Schematic presentation of the signaling pathway induced by HCV core protein for insulin resistance in human hepatocytes. The results from the present study suggest that HCV core protein increases Ser312 phosphorylation of IRS-1, which in turn decreases Tyr phosphorylation of IRS-1. This results in impairment of the PI-3K/AKT signaling pathway and decreases insulin-induced glucose uptake by human hepatocytes. An arrowhead pointing upward (↑) represents activation, an arrowhead pointing downward (↓) represents the repression of activities, and blunt arrowheads (⊣) represent blockade of signaling.
Paper: Hepatitis C Virus Core Protein Upregulates Serine Phosphorylation of Insulin Receptor Substrate-1 and Impairs the Downstream Akt/Protein Kinase B Signaling Pathway for Insulin Resistance . Sutapa Banerjee, et al. J Virol. 2008 Mar;82(6):2606-2612. PMC2258989, F6
Pathway figure: Schematic presentation of the signaling pathway induced by HCV core protein for insulin resistance in human hepatocytes
